GABARAP (GABA(A) receptor-associated protein)
Signalling relations curated in SPIKE. Organism: Homo sapiens.

Member of: GABARAP-PE (complex); GABARAP family (family)
Upstream: ATG4B activates (+) GABARAP by proteolytic processing [Hemelaar 2003, PMID 14530254] [Tanida 2004, PMID 15187094]
Interacts with: GABARAPL2 [PMID 20562859]; OPRK1 (Y2H) [PMID 16431922]; VPS28 (IP) [PMID 16169070]; DNAAF4 [PMID 20562859]; ATG3 (Y2H) [PMID 16303767, 17145710, 20562859]; NEDD4 [PMID 20562859]; STBD1 [PMID 20562859]; KBTBD6 [PMID 20562859]; ATG4B (IP) [PMID 16169070, 20562859]; TLE5 (IP) [PMID 16169070, 16713569]; HADHA [PMID 20562859]; MPC1 (IP) [PMID 16169070]; TBC1D15 [PMID 20562859]; NEK9 [PMID 20562859]; TBC1D2B [PMID 20562859]; HDAC5 (IP) [PMID 16169070]; PGS1 (Y2H) [PMID 17145710]; MAP1LC3C [PMID 20562859]; ATG7 (Y2H) [PMID 16303767, 17145710, 20562859]; SQSTM1 [PMID 19250911]; ANKFY1 [PMID 20562859]; IPO5 [PMID 20562859]; RCN2 [PMID 20562859]; PI4K2A [PMID 20562859]; RABGAP1 [PMID 20562859]
Interacts with: TUBB4A (Y2H) [PMID 17145710]; TUBB3 (IP) [PMID 16169070]; NBR1 [PMID 19250911, 20562859]; TECPR2 [PMID 20562859]; NCOA7 [PMID 20562859]; PKP4 (IP) [PMID 16169070]; ULK1 (Y2H) [PMID 17145710, 17353931]; NIPSNAP1 [PMID 20562859]; CLTC [PMID 20562859]; MAP1LC3A [PMID 20562859]; TUBB (Y2H) [PMID 16169070]; FNBP1 [PMID 20562859]; FKBP4 [PMID 20562859]; DMPK (IP) [PMID 16169070, 16713569]